Organisms with evidence: not recorded in this copy
Source: MetaCyc
The source copy stores no step order; order and directions below are inferred from shared metabolites.

Steps:
1. CMP-3-deoxy-β-D-manno-octulosonate + lipid IVA (P. putida) => α-Kdo-(2→6)-lipid IVA (P. putida) + CMP + H+ (EC 2.4.99.12)
   no enzyme is linked to this step in the database
2. CMP-3-deoxy-β-D-manno-octulosonate + α-Kdo-(2→6)-lipid IVA (P. putida) => α-Kdo-(2->4)-α-Kdo-(2->6)-lipid IVA (P. putida) + CMP + H+ (EC 2.4.99.13)
   no enzyme is linked to this step in the database

Pathway name: Kdo transfer to lipid IVA (P. putida)

Identifier: PWY-8074
Pathway class: Kdo Transfer to Lipid IVA
Expected taxonomic range: Pseudomonadaceae
